I-C11 compound
organism not stated, Comparative Toxicogenomics Database, MeSH C525666

I-C11 compound results in decreased activity of protein:
- PTPN22 (PMID 21341673)

Interactions in context:
- I-C11 compound binds to and results in decreased activity of PTPN22 protein (PMID 21190368)
